Linoleic Acid
organism not stated, Comparative Toxicogenomics Database, MeSH D019787

Linoleic Acid results in increased activity of protein:
- HR96 (PMID 28542405)

Interactions in context:
- FABP3 protein results in increased uptake of Linoleic Acid analog (PMID 27939595)
- Linoleic Acid inhibits the reaction [9,11-linoleic acid inhibits the reaction [[Ascorbic Acid co-treated with Copper analog co-treated with Calcium analog] results in decreased activity of PON1]] (PMID 12934671)
- Linoleic Acid inhibits the reaction [trans-10,cis-12-conjugated linoleic acid inhibits the reaction [[Ascorbic Acid co-treated with Copper analog co-treated with Calcium analog] results in decreased activity of PON1]] (PMID 12934671)
- Linoleic Acid affects the reaction [8-anilino-1-naphthalenesulfonic acid binds to TTR protein] (PMID 22859314)

Effects on cell and tissue processes:
- [Cisplatin results in decreased fatty acid oxidation] which results in decreased oxidation of Linoleic Acid (PMID 22552402)
- [triphenylphosphine results in decreased fatty acid oxidation] which results in decreased oxidation of Linoleic Acid (PMID 22552402)
- [[triphenylphosphinesilver binds to 4-hydroxybenzoic acid] which results in decreased fatty acid oxidation] which results in decreased oxidation of Linoleic Acid (PMID 22552402)
- [[triphenylphosphinesilver binds to Aspirin] which results in decreased fatty acid oxidation] which results in decreased oxidation of Linoleic Acid (PMID 22552402)
- [[triphenylphosphinesilver binds to Salicylic Acid] which results in decreased fatty acid oxidation] which results in decreased oxidation of Linoleic Acid (PMID 22552402)
